[Protein]-L-threonine (cpd21047) in ModelSEED biochemistry

formula C5H8N2O3R2, charge 0; SMILES *NC(=O)[C@@H](NC(*)=O)[C@@H](C)O

KEGG C19803

Formed in:
- H2O + [Protein]-3-O-(N-acetyl-D-glucosaminyl)-L-threonine <=> N-Acetyl-D-glucosamine + [Protein]-L-threonine (rxn16517, EC 3.2.1.169)
- H2O + [Protein]-3-O-(N-acetyl-D-glucosaminyl)-L-threonine <=> N-Acetyl-beta-D-glucosamine + [Protein]-L-threonine (rxn16518, EC 3.2.1.169)
Consumed in:
- UDP-N-acetylglucosamine + [Protein]-L-threonine <=> UDP + H+ + [Protein]-3-O-(N-acetyl-D-glucosaminyl)-L-threonine (rxn16521, EC 2.4.1.255)
- FAD + [Protein]-L-threonine <=> AMP + H+ + [Protein]-FMN-L-Threonine (rxn40363, EC 2.7.1.180)